Pathway: L-isoleucine biosynthesis
Organism: Roseobacter denitrificans (strain ATCC 33942 / OCh 114) (Erythrobacter sp. (strain OCh 114)) (Roseobacter denitrificans)

Class: Amino-acid biosynthesis

Sub-pathway: L-isoleucine from 2-oxobutanoate
Step 2 of 4: Ketol-acid reductoisomerase (NADP(+)), gene ilvC (RD1_1954), UniProt Q168N1, EC 1.1.1.86
  (2R)-2,3-dihydroxy-3-methylbutanoate + NADP(+) = (2S)-2-acetolactate + NADPH + H(+) [RHEA:22068]
  (2R,3R)-2,3-dihydroxy-3-methylpentanoate + NADP(+) = (S)-2-ethyl-2-hydroxy-3-oxobutanoate + NADPH + H(+) [RHEA:13493]
  Cofactors: Mg(2+)
  Function: Involved in the biosynthesis of branched-chain amino acids (BCAA). Catalyzes an alkyl-migration followed by a ketol-acid reduction of (S)-2-acetolactate (S2AL) to yield (R)-2,3-dihydroxy-isovalerate. In the isomerase reaction, S2AL is rearranged via a Mg-dependent methyl migration to produce 3-hydroxy-3-methyl-2-ketobutyrate (HMKB). In the reductase reaction, this 2-ketoacid undergoes a metal-dependent reduction by NADPH to yield (R)-2,3-dihydroxy-isovalerate.
  Evidence for the pathway: by sequence model
